UMP biosynthesis via de novo pathway in Candida tropicalis (Yeast)

Class: Pyrimidine metabolism

Sub-pathway: UMP from orotate
Step 2 of 2: Orotidine 5'-phosphate decarboxylase, gene URA3, UniProt O42771, EC 4.1.1.23
  orotidine 5'-phosphate + H(+) = UMP + CO2 [RHEA:11596]
